Foxp2: innate immunity interactions
Curated in InnateDB. Organism: Mus musculus.

Gatad2b physically associates with Foxp2 (physical association). anti tag coimmunoprecipitation, epithelial cell, embryonic kidney cell line, PMID 20185820